RHEA:36931: hexadecanoyl-CoA + 2 Fe(II)-[cytochrome b5] + O2 + 2 H(+) = (9Z)-hexadecenoyl-CoA + 2 Fe(III)-[cytochrome b5] + 2 H2O

Left side:
- hexadecanoyl-CoA [palmitoyl-CoA(4−)]: CHEBI:57379; formula C37H62N7O17P3S, charge -4; SMILES CCCCCCCCCCCCCCCC(=O)SCCNC(=O)CCNC(=O)[C@H](O)C(C)(C)COP(=O)([O-])OP(=O)([O-])OC[C@H]1O[C@@H](n2cnc3c(N)ncnc32)[C@H](O)[C@@H]1OP(=O)([O-])[O-]
- O2 [dioxygen]: CHEBI:15379; formula O2, charge 0; SMILES O=O
- 2 x Fe(II)-[cytochrome b5]: GENERIC:10438; reactive part Fe(2+) (CHEBI:29033)
- 2 x H(+) [hydron]: CHEBI:15378; formula H, charge 1; SMILES [H+]
Right side:
- (9Z)-hexadecenoyl-CoA [palmitoleoyl-CoA(4−)]: CHEBI:61540; formula C37H60N7O17P3S, charge -4; SMILES CCCCCC/C=C\CCCCCCCC(=O)SCCNC(=O)CCNC(=O)[C@H](O)C(C)(C)COP(=O)([O-])OP(=O)([O-])OC[C@H]1O[C@@H](n2cnc3c(N)ncnc32)[C@H](O)[C@@H]1OP(=O)([O-])[O-]
- 2 x Fe(III)-[cytochrome b5]: GENERIC:10439; reactive part Fe(3+) (CHEBI:29034)
- 2 x H2O [water]: CHEBI:15377; formula H2O, charge 0; SMILES O
Reaction SMILES (left to right): CCCCCCCCCCCCCCCC(=O)SCCNC(=O)CCNC(=O)[C@H](O)C(C)(C)COP(=O)([O-])OP(=O)([O-])OC[C@H]1O[C@@H](N2C=NC3=C2N=CN=C3N)[C@H](O)[C@@H]1OP(=O)([O-])[O-].[Fe+2].[Fe+2].O=O.[H+].[H+]>>CCCCCC/C=C\CCCCCCCC(=O)SCCNC(=O)CCNC(=O)[C@H](O)C(C)(C)COP(=O)([O-])OP(=O)([O-])OC[C@H]1O[C@@H](N2C=NC3=C2N=CN=C3N)[C@H](O)[C@@H]1OP(=O)([O-])[O-].[Fe+3].[Fe+3].[H]O[H].[H]O[H]
Status: approved, chemically balanced.
Gene Ontology function: GO:0032896 palmitoyl-CoA 9-desaturase activity

Enzymes curated in Swiss-Prot (17 proteins, 10 organisms):
- Acheta domesticus (House cricket): D12Des, Acyl-CoA Delta12-desaturase (B7SB91; physiological direction left-to-right; experimental; PMID:21300802); Acyl-CoA Delta-9 desaturase (Q9BH41; physiological direction left-to-right; experimental; PMID:12429125, PMID:19133076, PMID:21300802)
- Caenorhabditis elegans: fat-5, Delta(9)-fatty-acid desaturase fat-5 (G5ED44; physiological direction left-to-right; experimental; PMID:10872837, PMID:16839188, PMID:29237573); fat-7, Delta(9)-fatty-acid desaturase fat-7 (G5EGH6; physiological direction left-to-right; experimental; PMID:10872837, PMID:16839188); fat-6, Delta(9)-fatty-acid desaturase fat-6 (G5EGN2; physiological direction left-to-right; experimental; PMID:10872837, PMID:16839188)
- Homo sapiens (Human): SCD, Stearoyl-CoA desaturase (O00767; experimental; PMID:15610069); SCD5, Stearoyl-CoA desaturase 5 (Q86SK9; experimental; PMID:15610069, PMID:22745828)
- Mus musculus (Mouse): Scd2, Stearoyl-CoA desaturase 2 (P13011; physiological direction left-to-right; experimental; PMID:16443825); Scd4, Stearoyl-CoA desaturase 4 (Q6T707; experimental; PMID:16443825); Scd3, Acyl-CoA desaturase 3 (Q99PL7; experimental; PMID:16443825, PMID:26098370)
- Rattus norvegicus (Rat): Scd2, Stearoyl-CoA desaturase 2 (Q6P7B9; physiological direction left-to-right; experimental; PMID:20228221)
- Saccharomyces cerevisiae (strain ATCC 204508 / S288c) (Baker's yeast): OLE1, Acyl-CoA desaturase 1 (P21147; physiological direction left-to-right; experimental; PMID:2674136)
- Bos taurus (Bovine): SCD5, Stearoyl-CoA desaturase 5 (Q2KIA4; by similarity); SCD, Stearoyl-CoA desaturase (Q9TT94; by similarity)
- Capra hircus (Goat): SCD, Stearoyl-CoA desaturase (Q95MI7; by similarity)
- Mesocricetus auratus (Golden hamster): SCD, Stearoyl-CoA desaturase (Q64420; by similarity)
- Sus scrofa (Pig): SCD, Stearoyl-CoA desaturase (O02858; by similarity)

Literature: PMID:15610069, PMID:22745828, PMID:19133076, PMID:10872837
